TGF-Beta-related oxidative stress signaling pathway in HTMCs (created in BioRender.com)
Characterization of TGF-β by Induced Oxidative Stress in Human Trabecular Meshwork Cells. Hsin-Yi Chen, et al. Antioxidants (Basel). 2021 Jan;10(1):107. PMC7828702, F11

TGF-β-related oxidative stress signaling pathway in HTMCs (created in BioRender.com).

Automatic matches of the figure's words to Homo sapiens gene names (unchecked): SMAD2, SMAD3, SMAD4, SMAD7
